Pathway figure: Trim21 negatively regulates the DDX41-mediated signaling pathway
Paper: Trim21: a novel negative regulator in DNA sensor signaling. Bo Yang, et al. Cell Mol Immunol. 2013 May;10(3):190-192. PMC4012776, Figure 1
Automatic matches of the figure's words to Homo sapiens gene names (unchecked): DDX41, TRIM21, TBK1, IRF3, IRF7

Caption: Trim21 negatively regulates the DDX41-mediated signaling pathway. In the early phase, DNA from diverse microbes is sensed by DDX41 in the cytosol of infected cells as a danger signal. STING recruits TBK1 to its C-terminal tail, and TBK1 then interacts with and phosphorylates IRF3/7. Phosphorylated IRF3/7 dimerizes and translocates to the nucleus, thereby promoting the expression of immune and inflammatory genes. In the late phase, Trim21 interacts with DDX41 and causes the K48-linked ubiquitination of DDX41. After ubiquitination, DDX41 is degraded by the proteasome, thus preventing ‘downstream' cytokine induction.
